H2AC6: pathway-derived functional interactions
Reactome functional interaction network. Organism: Homo sapiens.

H2AC6 is acted on by [expression control] CTCF, HDAC2, HNF4A, JUN, SIN3A, SMARCA4, SMARCB1, SRF.
H2AC6 is functionally linked, without direction, to [same complex, same reaction, shared input] ESR1, H3-3A, H3C1, H3C15, H4C1.
H2AC6 is functionally linked, without direction, to [same complex, shared input] EP300, KDM1A.
H2AC6 is functionally linked, without direction, to [same complex] NCOA3.
H2AC6 is functionally linked, without direction, to [same reaction] FOSB, JUND, RAD21, SMC1A, SMC3, STAG1, STAG2.